Potassium Iodide
Torpedo marmorata, Comparative Toxicogenomics Database, MeSH D011193

Potassium Iodide results in increased activity of protein:
- ACHE (PMID 3075)
